Reaction: a ceramide + a phosphatidylcholine = H(+) + sphingomyelin 33:1 + a 1,2-diacyl-sn-glycerol
Mass and charge balanced.
Compounds:
- a ceramide (MNXM1106782; metacycM:Ceramides), C4H7NO3*2, charge 0, SMILES [*]C(=O)N[C@@H](CO)[C@@H]([*])O
- a phosphatidylcholine (MNXM726688; metacycM:PHOSPHATIDYLCHOLINE), C10H19NO8P*2, charge 1, SMILES [*]C(=O)OC[C@H](COP(=O)(O)OCC[N+](C)(C)C)OC([*])=O
- H(+) (MNXM1; mnx:PROTON), H, charge 1, SMILES [H+]
- sphingomyelin 33:1 (MNXM730807; chebi:64585), C9H19N2O6P*2, charge 0, SMILES [*]C(=O)N[C@@H](COP(=O)([O-])OCC[N+](C)(C)C)[C@@H]([*])O
- a 1,2-diacyl-sn-glycerol (MNXM738562; metacycM:DIACYLGLYCEROL), C5H6O5*2, charge 0, SMILES [*]C(=O)OC[C@H](CO)OC([*])=O

The same reaction in each source database:
- MetaCyc: a ceramide + a phosphatidylcholine <=> a sphingomyelin + a 1,2-diacyl-sn-glycerol

Names: sphingomyelin synthase
EC numbers: 2.7.8.27 (sphingomyelin synthase)
Source identifiers: MetaCyc 2.7.8.27-RXN
MetaNetX MNXR150472
